Pathway figure: Advances in RIPK1 kinase inhibitors
Paper: Advances in RIPK1 kinase inhibitors. Lu Chen, et al. Front Pharmacol. 2022;13:976435. PMC9554302, F2
Possible Homo sapiens genes, matched automatically to the figure's text: TRADD, TRAF2, FADD, MLKL, CYLD

Caption: The combination of TNFα and TNFR1 can trigger a variety of signaling pathways, including NF-κB, apoptosis and necrosis. TNFα induces the formation of complex I, which is composed of RIPK1, TRADD, TRAF2/5, LUBAC, and cIAP1/2. In complex I, cIAP1/2, and LUBAC induce ubiquitination of RIPK1. The ubiquitination of the Lys63 domain of RIPK1 further promotes the formation of IKK and TAK complexes, which ultimately lead to the activation of the NF-κB pathway and cell survival. CYLD or A20 deubiquitinates RIPK1 and induced the separation of TRADD and RIPK1 from TNFR1, thereby forming complex IIa or complex IIb. FADD and pro-caspase-8 are called into TRADD and RIPK1 to form complex IIa, which activates caspase-8 through oligomerization and cleavage. When the activity of CIAPS, TAK1, NEMO is inhibited or the expression is knocked down, complex IIb is formed and caspase-8 is activated. Complex IIb contains TRADD, RIPK1, FADD, and pro-caspase-8. Then, caspase-8 induces apoptosis. When the activity of caspase-8 is blocked, such as cFLIP or the pan-caspase inhibitor zVAD-fmk, the cell will go to the necrotic pathway.
